Reaction: NADH (MNXM10) + trans-Oct-2-enoyl-[acp] (MNXM728590) = octanoyl-[acyl-carrier protein] (MNXM728538) + NAD(+) (MNXM8)
Not balanced or not checked.
Compounds:
- NADH (MNXM10; chebi:57945), C21H27N7O14P2, charge -2, SMILES NC(=O)C1=CN([C@@H]2O[C@H](COP(=O)([O-])OP(=O)([O-])OC[C@H]3O[C@@H](N4C=NC5=C4N=CN=C5N)[C@H](O)[C@@H]3O)[C@@H](O)[C@H]2O)C=CC1
- trans-Oct-2-enoyl-[acp] (MNXM728590; keggC:C05751), C8H13OS*, charge 0, SMILES [*]SC(=O)/C=C/CCCCC
- octanoyl-[acyl-carrier protein] (MNXM728538; chebi:7725), C8H15OS*, charge 0, SMILES [*]SC(=O)CCCCCCC
- NAD(+) (MNXM8; chebi:57540), C21H26N7O14P2, charge -1, SMILES NC(=O)C1=CC=C[N+]([C@@H]2O[C@H](COP(=O)([O-])OP(=O)([O-])OC[C@H]3O[C@@H](N4C=NC5=C4N=CN=C5N)[C@H](O)[C@@H]3O)[C@@H](O)[C@H]2O)=C1

The same reaction in each source database:
- KEGG: Octanoyl-[acp] + NAD+ <=> trans-Oct-2-enoyl-[acp] + NADH + H+

Names: octanoyl-[acp]:NAD+ trans-2-oxidoreductase; enoyl-[acyl-carrier-protein] reductase (NADH)
EC numbers: 1.3.1.9 (enoyl-[acyl-carrier-protein] reductase (NADH)); 2.3.1.-
Source identifiers: KEGG R04958
MetaNetX MNXR149064
